MNXR201622: reaction in the MetaNetX namespace

Reaction: 2 PMF (MNXM01) [side 1] + L-alanyl-L-aspartate (MNXM1369380) [side 1] = 2 PMF (MNXM01) [side 2] + L-alanyl-L-aspartate (MNXM1369380) [side 2]
Mass and charge balanced. Transport between compartments.
Compounds:
- PMF (MNXM01; mnx:PMF), H, charge 1, SMILES [H+]
- L-alanyl-L-aspartate (MNXM1369380; chebi:74363), C7H11N2O5, charge -1, SMILES C[C@H]([NH3+])C(=O)N[C@@H](CC(=O)[O-])C(=O)[O-]

The same reaction in each source database:
- Rhea 71695: L-alanyl-L-aspartate(out) + 2 H(+)(out) = L-alanyl-L-aspartate(in) + 2 H(+)(in)
